Pathway figure: Plant solution to the CDK conundrum in the DNA damage response
Paper: A plant solution to the CDK conundrum in the DNA damage response. Bénédicte Desvoyes, et al. EMBO J. 2016 Oct 4;35(19):2061-2063. PMC5048353, F1
Candidate Homo sapiens genes, from OCR of the figure and alias matching: ATR, WEE1, ATM, RAD51

Caption: After sensing damage such as DSBs, an ATR‐dependent pathway contributes to cell cycle arrest by inhibiting CDK/cyclin complexes needed for the G2/M transition. Concomitantly, an ATM‐dependent pathway upregulates the plant‐specific transcription factor SOG1 that activates expression of hundreds of genes, including the CDK inhibitors SMR5 and SMR7, genes required for entering and progressing through the endocycle program, and CYCB1. CYCB1 together with the plant‐specific CDKB1 phosphorylates RAD51 to promote HR repair. Meanwhile, the key cell cycle CDK activity remains suppressed solving the dilemma of conflicting CDK regulation requirements in response to DNA damage.
